Morc1 (MGI:MGI:1316740)
GO-CAM causal activity model. Organism: Mus musculus.

Annotated activities:
- Morc1 acts causally upstream of or within epigenetic programing of male pronucleus (input SO:0000101) [PMID 25503965]
- Morc1 acts causally upstream of or within negative regulation of DNA-templated transcription initiation [PMID 25503965]
- Morc1 acts causally upstream of or within epigenetic regulation of gene expression [PMID 25503965]
- Morc1 acts causally upstream of or within transposable element silencing by heterochromatin formation [PMID 25503965]
- Morc1 acts causally upstream of or within spermatogenesis [PMID 25503965]
- Morc1 has no recorded molecular function [GO_REF:0000015]
Other statements:
- Morc1 (located in nucleus) [PMID 10369865]